CYTH4: pathway-derived functional interactions
Reactome functional interaction network. Organism: Homo sapiens.

- CYTH4 is functionally linked, without direction, to [same complex, shared input] ARF1.